2,3-Dihydro-2,3-dihydroxybenzoate (cpd29666) in ModelSEED biochemistry

formula C7H7O4, charge -1

BiGG 23ddhb

Formed in:
- H2O + Isochorismate <=> Pyruvate + 2,3-Dihydro-2,3-dihydroxybenzoate (rxn30034, EC 3.3.2.1)
Consumed in:
- NAD + 2,3-Dihydro-2,3-dihydroxybenzoate <=> NADH + H+ + 2,3-Dihydroxybenzoate (rxn30008, EC 1.3.1.28)